DNA replication ATP-dependent helicase/nuclease DNA2 (gene DNA2, UniProt P51530, HMDBP11710, locus 10q21.3-q22.1); also called hDNA2, DNA replication ATP-dependent helicase-like homolog

Organism: Homo sapiens
EC: 3.1.-.-, 5.6.2.3
Specific function: Key enzyme involved in DNA replication and DNA repair in nucleus and mitochondrion. Involved in Okazaki fragments processing by cleaving long flaps that escape FEN1: flaps that are longer than 27 nucleotides are coated by replication protein A complex (RPA), leading to recruit DNA2 which cleaves the flap until it is too short to bind RPA and becomes a substrate for FEN1. Also involved in 5'-end resection of DNA during double-strand break (DSB) repair: recruited by BLM and mediates the cleavage of 5'-ssDNA, while the 3'-ssDNA cleavage is prevented by the presence of RPA. Also involved in DNA replication checkpoint independently of Okazaki fragments processing. Possesses different enzymatic activities, such as single-stranded DNA (ssDNA)-dependent ATPase, 5'-3' helicase and endonuclease activities. While the ATPase and endonuclease activities are well-defined and play a key role in Okazaki fragments processing and DSB repair, the 5'-3' DNA helicase activity is subject to debate. According to various reports, the helicase activity is weak and its function remains largely unclear. Helicase activity may promote the motion of DNA2 on the flap, helping the nuclease function.
Domains: Dna2 (PF08696)

Associated metabolites
Adenosine triphosphate; Water; ADP; Phosphate

Pathways
DNA replication (map03030)

Gene Ontology
Biological process: telomere maintenance via semi-conservative replication; telomere maintenance via recombination; positive regulation of DNA replication; mitochondrial DNA replication; mitochondrial DNA repair; DNA replication, removal of RNA primer; DNA replication checkpoint; S phase of mitotic cell cycle; DNA double-strand break processing; base-excision repair
Cellular component: mitochondrial nucleoid; nucleoplasm
Molecular function: ATP binding; metal ion binding; 4 iron, 4 sulfur cluster binding; site-specific endodeoxyribonuclease activity, specific for altered base; single-stranded DNA-dependent ATPase activity; 5'-flap endonuclease activity; 5'-3' DNA helicase activity; DNA binding